# Ivabradine hydrochloride (JAN/USAN)
KEGG drug D08095
Also called: Ivabrandine hydrochloride; Corlanor (TN); Corlentor (TN); Coralan (TN)

Properties
  Formula: C27H36N2O5. HCl
  Exact mass: 504.2391
  Mol weight: 505.04

Efficacy
  Cardiotonic, HCN channel blocker

Pathways of the targets
  cAMP signaling pathway (hsa04024)

Metabolism
  Enzyme: CYP3A4

Interactions
  Drug interaction

Class
  Metabolizing enzyme substrate
  DG01633  CYP3A/CYP3A4 substrate
  DG02913  CYP3A4 substrate

Classification
  Anatomical Therapeutic Chemical (ATC) classification > C CARDIOVASCULAR SYSTEM > C01 CARDIAC THERAPY > C01E OTHER CARDIAC PREPARATIONS > C01EB Other cardiac preparations > C01EB17 Ivabradine
  USP drug classification > Cardiovascular Agents > Cardiovascular Agents, Other > Ivabradine
  Therapeutic category of drugs in Japan > 2  Agents affecting individual organs > 21  Cardiovascular agents > 219  Miscellaneous > 2190  Miscellaneous
  Drug groups > Metabolizing enzyme substrate > DG01633  CYP3A/CYP3A4 substrate > DG02913  CYP3A4 substrate > DG00246  Ivabradine
  Target-based classification of drugs > Ion channels > Other ion channels > Hyperpolarization-activated ion channel > HCN
  New drug approvals in the USA [br08319.html] > New molecular entities and new therapeutic biological products
  New drug approvals in Europe [br08329.html] > European public assessment reports (EPAR) authorised medicine
  New drug approvals in Japan [br08318.html] > Drugs with new active ingredients
  New drug approvals in the USA, Europe and Japan [br08328.html] > Approval dates by FDA, EMA and PMDA
  Drug metabolizing enzymes and transporters [br08309.html] > Drug metabolizing enzymes

Comment
  Therapeutic category: 2190
  ATC code: C01EB17
  Chemical structure group: DG00246
  Product (DG00246): D08095<JP/US>

Cross-references
  CAS: 148849-67-6
  PubChem: 96024785
  LigandBox: D08095
